Organism: Escherichia coli K-12 MG1655
Source: ECMDB

Reactions of these enzymes among the pathway's metabolites:
1. Butyric acid + Coenzyme A + Adenosine triphosphate => Adenosine monophosphate + Butyryl-CoA; enzyme: Short-chain-fatty-acid--CoA ligase (fadK)
2. Butyric acid + Coenzyme A + Adenosine triphosphate => Adenosine triphosphate + Butyryl-CoA; enzyme: Short-chain-fatty-acid--CoA ligase (fadK)
3. 2 Acetyl-CoA <=> Acetoacetyl-CoA + Coenzyme A (R00238; PMID 21988831); enzyme: 3-ketoacyl-CoA thiolase (fadA), 3-ketoacyl-CoA thiolase_ (fadI)
4. Acetoacetyl-CoA + Coenzyme A => Acetyl-CoA + Succinyl-CoA; enzyme: 3-ketoacyl-CoA thiolase (fadA), 3-ketoacyl-CoA thiolase_ (fadI)
5. Acetoacetyl-CoA + Coenzyme A => 2 Acetyl-CoA; enzyme: 3-ketoacyl-CoA thiolase (fadA), 3-ketoacyl-CoA thiolase_ (fadI)
6. 3-Hydroxybutyryl-CoA <=> Crotonoyl-CoA + Water (PMID 21988831); enzyme: Fatty acid oxidation complex subunit alpha_ (fadJ)
7. Crotonoyl-CoA => Water + 3-Hydroxybutyryl-CoA; enzyme: Probable enoyl-CoA hydratase paaF (paaF)
8. 3-Hydroxybutyryl-CoA => Crotonoyl-CoA; enzyme: Fatty acid oxidation complex subunit alpha_ (fadJ)
9. 3-Hydroxybutyryl-CoA + NAD => NADH + Hydrogen ion + Acetoacetyl-CoA; enzyme: Probable enoyl-CoA hydratase paaF (paaF)

Proteins:
3-ketoacyl-CoA thiolase (fadA, b3845, P21151); 3-ketoacyl-CoA thiolase_ (fadI, b2342, P76503); Fatty acid oxidation complex subunit alpha_ (fadJ, b2341, P77399); Probable enoyl-CoA hydratase paaF (paaF, b1393, P76082); Short-chain-fatty-acid--CoA ligase (fadK, b1701, P38135)

Metabolites:
3-Hydroxybutyryl-CoA; Acetoacetyl-CoA; Acetyl-CoA; Adenosine triphosphate; Butyric acid; Butyryl-CoA; Coenzyme A; Crotonoyl-CoA; Hydrogen ion; NAD; NADH; Succinyl-CoA; Water

Pathway: fatty acid oxidation (Butanoate) (PW001017)